Organism: Saccharomyces cerevisiae S288C
Source: Saccharomyces Genome Database (part 2 of 2)

- JEM1 (YJL073W), Jem1p: chromatin immunoprecipitation-chip, cellular response to heat
- LSB6 (YJL100W), 1-phosphatidylinositol 4-kinase LSB6: chromatin immunoprecipitation-chip
- GSH1 (YJL101C), glutamate--cysteine ligase: chromatin immunoprecipitation-chip
- YJL107C, uncharacterized protein: chromatin immunoprecipitation-chip, cellular response to heat
- PBS2 (YJL128C), mitogen-activated protein kinase kinase PBS2: chromatin immunoprecipitation-chip, cellular response to heat
- RPS21B (YJL136C), 40S ribosomal protein eS21 RPS21B: chromatin immunoprecipitation-chip, cellular response to heat
- IDS2 (YJL146W), Ids2p: chromatin immunoprecipitation-chip, cellular response to heat
- RPL17B (YJL177W), 60S ribosomal protein uL22 RPL17B: chromatin immunoprecipitation-chip, cellular response to heat; microarray RNA expression level, cellular response to hydrogen peroxide
- ATG27 (YJL178C), Atg27p: chromatin immunoprecipitation-chip, cellular response to heat
- MNN11 (YJL183W), alpha-1,6-mannosyltransferase: chromatin immunoprecipitation-chip, cellular response to heat
- ELO1 (YJL196C), fatty acid elongase ELO1: chromatin immunoprecipitation-chip, cellular response to heat
- OPT1 (YJL212C), oligopeptide transporter OPT1: chromatin immunoprecipitation-chip, cellular response to heat
- YJL213W, uncharacterized protein: chromatin immunoprecipitation-chip, cellular response to heat; microarray RNA expression level, cellular response to hydrogen peroxide
- TDH2 (YJR009C), glyceraldehyde-3-phosphate dehydrogenase (phosphorylating) TDH2: chromatin immunoprecipitation-chip, cellular response to heat
- ILV3 (YJR016C), dihydroxy-acid dehydratase ILV3: microarray RNA expression level, cellular response to hydrogen peroxide
- ESS1 (YJR017C), peptidylprolyl isomerase ESS1: chromatin immunoprecipitation-chip, cellular response to heat
- YJR027W, gag-pol fusion protein: microarray RNA expression level, cellular response to hydrogen peroxide
- YJR028W, gag protein: microarray RNA expression level, cellular response to hydrogen peroxide
- YJR029W, gag-pol fusion protein: microarray RNA expression level, cellular response to hydrogen peroxide
- SSC1 (YJR045C), Hsp70 family ATPase SSC1: chromatin immunoprecipitation-chip, cellular response to heat
- TAH11 (YJR046W), Tah11p: chromatin immunoprecipitation-chip, cellular response to heat
- CYC1 (YJR048W), cytochrome c isoform 1: chromatin immunoprecipitation-chip, cellular response to heat
- UTR1 (YJR049C), NADH/NAD(+) kinase: chromatin immunoprecipitation-chip, cellular response to heat
- ISY1 (YJR050W), Isy1p: chromatin immunoprecipitation-chip, cellular response to heat
- APS2 (YJR058C), Aps2p: chromatin immunoprecipitation-chip, cellular response to heat
- PTK2 (YJR059W), protein kinase PTK2: chromatin immunoprecipitation-chip, cellular response to heat
- NTA1 (YJR062C), amidase: chromatin immunoprecipitation-chip, cellular response to heat
- CDC11 (YJR076C), septin CDC11: chromatin immunoprecipitation-chip, cellular response to heat
- MIR1 (YJR077C), Mir1p: chromatin immunoprecipitation-chip, cellular response to heat
- SOD1 (YJR104C), superoxide dismutase SOD1: chromatin immunoprecipitation-chip, cellular response to heat; chromatin immunoprecipitation-chip
- ADO1 (YJR105W), adenosine kinase: chromatin immunoprecipitation-chip, cellular response to heat; chromatin immunoprecipitation-chip
- YJR115W, uncharacterized protein: microarray RNA expression level, cellular response to hydrogen peroxide
- RSF2 (YJR127C), Rsf2p: chromatin immunoprecipitation-chip, cellular response to heat
- RPS4A (YJR145C), 40S ribosomal protein eS4 RPS4A: chromatin immunoprecipitation-chip, cellular response to heat
- HMS2 (YJR147W), Hms2p: chromatin immunoprecipitation-chip, cellular response to heat
- URB1 (YKL014C), Urb1p: chromatin immunoprecipitation-chip, cellular response to heat
- ATP7 (YKL016C), F1F0 ATP synthase subunit d: chromatin immunoprecipitation-chip, cellular response to heat
- MAE1 (YKL029C), malate dehydrogenase (oxaloacetate-decarboxylating): chromatin immunoprecipitation-chip, cellular response to heat
- IXR1 (YKL032C), DNA-binding transcription repressor IXR1: chromatin immunoprecipitation-chip, cellular response to heat
- TUL1 (YKL034W), ubiquitin-protein ligase TUL1: chromatin immunoprecipitation-chip, cellular response to heat
- UGP1 (YKL035W), UTP glucose-1-phosphate uridylyltransferase: chromatin immunoprecipitation-chip, cellular response to heat
- AIM26 (YKL037W), Aim26p: chromatin immunoprecipitation-chip, cellular response to heat
- ASK1 (YKL052C), Ask1p: chromatin immunoprecipitation-chip, cellular response to heat
- OAR1 (YKL055C), 3-oxoacyl-: chromatin immunoprecipitation-chip, cellular response to heat
- MDH1 (YKL085W), malate dehydrogenase MDH1: microarray RNA expression level, cellular response to hydrogen peroxide
- SRX1 (YKL086W), sulfiredoxin: chromatin immunoprecipitation-chip
- CYT2 (YKL087C), cytochrome c1 heme lyase CYT2: chromatin immunoprecipitation-chip
- CAB3 (YKL088W), phosphopantothenoylcysteine decarboxylase complex subunit CAB3: chromatin immunoprecipitation-chip, cellular response to heat
- CWP1 (YKL096W), Cwp1p: microarray RNA expression level
- SEG2 (YKL105C), Seg2p: chromatin immunoprecipitation-chip, cellular response to heat
- OAC1 (YKL120W), Oac1p: chromatin immunoprecipitation-chip, cellular response to heat
- PIR1 (YKL164C), beta-1,3-glucan linked protein: microarray RNA expression level, cellular response to hydrogen peroxide
- PTK1 (YKL198C), putative serine/threonine protein kinase PTK1: chromatin immunoprecipitation-chip, cellular response to heat
- MRPL13 (YKR006C), mitochondrial 54S ribosomal protein mL50 MRPL13: chromatin immunoprecipitation-chip, cellular response to heat
- PRY2 (YKR013W), sterol-binding protein: microarray RNA expression level, cellular response to hydrogen peroxide
- VPS51 (YKR020W), Vps51p: chromatin immunoprecipitation-chip, cellular response to heat
- SPO14 (YKR031C), phospholipase D: chromatin immunoprecipitation-chip, cellular response to heat
- MRS4 (YKR052C), Fe(2+) transporter: chromatin immunoprecipitation-chip
- DRE2 (YKR071C), electron carrier DRE2: chromatin immunoprecipitation-chip
- AIM29 (YKR074W), Aim29p: chromatin immunoprecipitation-chip, cellular response to heat
- PRP16 (YKR086W), DEAH-box RNA helicase PRP16: chromatin immunoprecipitation-chip, cellular response to heat
- GEX2 (YKR106W), glutathione exchanger: chromatin immunoprecipitation-chip, cellular response to heat
- PSR1 (YLL010C), phosphatase: chromatin immunoprecipitation-chip, cellular response to heat
- YEH1 (YLL012W), sterol esterase: chromatin immunoprecipitation-chip, cellular response to heat
- UBI4 (YLL039C), ubiquitin: microarray RNA expression level, cellular response to hydrogen peroxide
- SDH2 (YLL041C), succinate dehydrogenase iron-sulfur protein subunit SDH2: microarray RNA expression level, cellular response to hydrogen peroxide
- LDB18 (YLL049W), Ldb18p: chromatin immunoprecipitation-chip, cellular response to heat
- MEU1 (YLR017W), S-methyl-5-thioadenosine phosphorylase: chromatin immunoprecipitation-chip, cellular response to heat
- IZH3 (YLR023C), Izh3p: chromatin immunoprecipitation-chip, cellular response to heat
- NFG1 (YLR042C), Nfg1p: chromatin immunoprecipitation-chip, cellular response to heat
- SHM2 (YLR058C), glycine hydroxymethyltransferase SHM2: microarray RNA expression level, cellular response to hydrogen peroxide
- LAM6 (YLR072W), Lam6p: chromatin immunoprecipitation-chip, cellular response to heat
- BUD20 (YLR074C), Bud20p: chromatin immunoprecipitation-chip
- RPL10 (YLR075W), 60S ribosomal protein uL16 RPL10: chromatin immunoprecipitation-chip
- SIC1 (YLR079W), cyclin-dependent protein serine/threonine kinase inhibiting protein SIC1: chromatin immunoprecipitation-chip, cellular response to heat
- GIS3 (YLR094C), Gis3p: chromatin immunoprecipitation-chip, cellular response to heat
- IOC2 (YLR095C), Ioc2p: chromatin immunoprecipitation-chip, cellular response to heat
- HRT3 (YLR097C), SCF ubiquitin ligase complex subunit HRT3: chromatin immunoprecipitation-chip, cellular response to heat
- YLR108C, uncharacterized protein: microarray RNA expression level
- AHP1 (YLR109W), thioredoxin peroxidase AHP1: microarray RNA expression level
- CCW12 (YLR110C), Ccw12p: chromatin immunoprecipitation-chip, cellular response to heat
- YPS1 (YLR120C), aspartyl protease: chromatin immunoprecipitation-chip, cellular response to heat
- YLR125W, uncharacterized protein: chromatin immunoprecipitation-chip, cellular response to heat
- RNH203 (YLR154C), Rnh203p: chromatin immunoprecipitation-chip, cellular response to heat
- YLR154C-G, uncharacterized protein: chromatin immunoprecipitation-chip, cellular response to heat
- YLR162W, uncharacterized protein: chromatin immunoprecipitation-chip, cellular response to heat
- RRT15 (YLR162W-A), Rrt15p: chromatin immunoprecipitation-chip, cellular response to heat
- ATG26 (YLR189C), sterol 3-beta-glucosyltransferase: chromatin immunoprecipitation-chip, cellular response to heat
- CPR6 (YLR216C), peptidylprolyl isomerase CPR6: microarray RNA expression level, cellular response to hydrogen peroxide
- UTP13 (YLR222C), U3 snoRNA-associated protein UTP13: chromatin immunoprecipitation-chip, cellular response to heat
- TOP3 (YLR234W), DNA topoisomerase 3: chromatin immunoprecipitation-chip, cellular response to heat
- ARV1 (YLR242C), sterol homeostasis protein ARV1: chromatin immunoprecipitation-chip, cellular response to heat
- GSY2 (YLR258W), glycogen (starch) synthase GSY2: chromatin immunoprecipitation-chip, cellular response to heat
- HSP60 (YLR259C), chaperone ATPase HSP60: chromatin immunoprecipitation-chip, cellular response to heat
- PDR8 (YLR266C), Pdr8p: chromatin immunoprecipitation-chip, cellular response to heat
- ATG39 (YLR312C), Atg39p: chromatin immunoprecipitation-chip, cellular response to heat
- CDC3 (YLR314C), septin CDC3: chromatin immunoprecipitation-chip, cellular response to heat
- TMA10 (YLR327C), Tma10p: microarray RNA expression level, cellular response to hydrogen peroxide
- KAP95 (YLR347C), karyopherin beta: chromatin immunoprecipitation-chip, cellular response to heat
- LUG1 (YLR352W), Lug1p: chromatin immunoprecipitation-chip, cellular response to heat
- ILV5 (YLR355C), ketol-acid reductoisomerase: chromatin immunoprecipitation-chip, cellular response to heat
- YLR361C-A, uncharacterized protein: chromatin immunoprecipitation-chip, cellular response to heat
- STP3 (YLR375W), Stp3p: chromatin immunoprecipitation-chip, cellular response to heat
- SWC7 (YLR385C), Swc7p: chromatin immunoprecipitation-chip, cellular response to heat
- ECM19 (YLR390W), Ecm19p: chromatin immunoprecipitation-chip, cellular response to heat
- RPL31B (YLR406C), 60S ribosomal protein eL31 RPL31B: chromatin immunoprecipitation-chip, cellular response to heat
- YLR415C, uncharacterized protein: chromatin immunoprecipitation-chip, cellular response to heat
- VPS36 (YLR417W), ESCRT-II subunit protein VPS36: chromatin immunoprecipitation-chip, cellular response to heat
- DIF1 (YLR437C), Dif1p: chromatin immunoprecipitation-chip, cellular response to heat
- YLR460C, uncharacterized protein: chromatin immunoprecipitation-chip, cellular response to heat
- MIN4 (YML007C-A), Min4p: chromatin immunoprecipitation-chip, cellular response to heat
- ERV25 (YML012W), Erv25p: chromatin immunoprecipitation-chip, cellular response to heat
- RPS17A (YML024W), 40S ribosomal protein eS17 RPS17A: chromatin immunoprecipitation-chip, cellular response to heat
- RPS18B (YML026C), 40S ribosomal protein uS13 RPS18B: chromatin immunoprecipitation-chip, cellular response to heat
- YOX1 (YML027W), Yox1p: chromatin immunoprecipitation-chip, cellular response to heat; microarray RNA expression level, cellular response to hydrogen peroxide
- TSA1 (YML028W), thioredoxin peroxidase TSA1: chromatin immunoprecipitation-chip, cellular response to heat; microarray RNA expression level
- NDC1 (YML031W), Ndc1p: chromatin immunoprecipitation-chip, cellular response to heat
- RAD52 (YML032C), recombinase RAD52: chromatin immunoprecipitation-chip, cellular response to heat
- YML039W, gag-pol fusion protein: microarray RNA expression level, cellular response to hydrogen peroxide
- YML045W, gag-pol fusion protein: microarray RNA expression level, cellular response to hydrogen peroxide
- RSE1 (YML049C), U2 snRNP complex subunit RSE1: chromatin immunoprecipitation-chip, cellular response to heat
- GAL80 (YML051W), transcription regulator GAL80: chromatin immunoprecipitation-chip, cellular response to heat
- SUR7 (YML052W), Sur7p: chromatin immunoprecipitation-chip, cellular response to heat; microarray RNA expression level, cellular response to hydrogen peroxide
- YML053C, uncharacterized protein: chromatin immunoprecipitation-chip, cellular response to heat
- RPS1B (YML063W), 40S ribosomal protein eS1 RPS1B: microarray RNA expression level, cellular response to hydrogen peroxide
- YML083C, uncharacterized protein: chromatin immunoprecipitation-chip, cellular response to heat
- PRE8 (YML092C), proteasome core particle subunit alpha 2: microarray RNA expression level, cellular response to hydrogen peroxide
- ARG81 (YML099C), Arg81p: chromatin immunoprecipitation-chip, cellular response to heat
- YML100W-A, uncharacterized protein: chromatin immunoprecipitation-chip, cellular response to heat
- MSC1 (YML128C), double-strand break repair enhancer MSC1: chromatin immunoprecipitation-chip, cellular response to heat
- HXT2 (YMR011W), hexose transporter HXT2: microarray RNA expression level, cellular response to hydrogen peroxide
- ERG5 (YMR015C), C-22 sterol desaturase: chromatin immunoprecipitation-chip, cellular response to heat
- PEX12 (YMR026C), ubiquitin-protein ligase peroxin 12: chromatin immunoprecipitation-chip, cellular response to heat
- EIS1 (YMR031C), Eis1p: chromatin immunoprecipitation-chip, cellular response to heat
- HOF1 (YMR032W), formin-binding protein HOF1: chromatin immunoprecipitation-chip, cellular response to heat
- CCS1 (YMR038C), copper chaperone CCS1: chromatin immunoprecipitation-chip
- IOC4 (YMR044W), Ioc4p: chromatin immunoprecipitation-chip, cellular response to heat
- YMR051C, gag protein: microarray RNA expression level, cellular response to hydrogen peroxide
- FET3 (YMR058W), ferroxidase FET3: chromatin immunoprecipitation-chip, cellular response to heat; microarray RNA expression level, cellular response to hydrogen peroxide
- RNA14 (YMR061W), cleavage polyadenylation factor subunit RNA14: chromatin immunoprecipitation-chip, cellular response to heat
- ADH3 (YMR083W), alcohol dehydrogenase ADH3: chromatin immunoprecipitation-chip, cellular response to heat
- ASC1 (YMR116C), 40S ribosomal protein RACK1 ASC1: chromatin immunoprecipitation-chip, cellular response to heat
- ADE17 (YMR120C), bifunctional phosphoribosylaminoimidazolecarboxamide formyltransferase/IMP cyclohydrolase ADE17: microarray RNA expression level, cellular response to hydrogen peroxide
- RPL15B (YMR121C), 60S ribosomal protein eL15 RPL15B: chromatin immunoprecipitation-chip, cellular response to heat
- NCW1 (YMR122W-A), Ncw1p: chromatin immunoprecipitation-chip, cellular response to heat
- GID8 (YMR135C), glucose-induced degradation complex subunit GID8: chromatin immunoprecipitation-chip, cellular response to heat
- RPL13B (YMR142C), 60S ribosomal protein eL13 RPL13B: microarray RNA expression level, cellular response to hydrogen peroxide
- PAH1 (YMR165C), phosphatidate phosphatase PAH1: chromatin immunoprecipitation-chip, cellular response to heat
- SSO2 (YMR183C), syntaxin: chromatin immunoprecipitation-chip, cellular response to heat
- GCV2 (YMR189W), glycine decarboxylase subunit P: chromatin immunoprecipitation-chip, cellular response to heat
- ERG2 (YMR202W), C-8 sterol isomerase ERG2: chromatin immunoprecipitation-chip, cellular response to heat
- RPS10B (YMR230W), 40S ribosomal protein eS10 RPS10B: microarray RNA expression level, cellular response to hydrogen peroxide
- YMR253C, uncharacterized protein: chromatin immunoprecipitation-chip, cellular response to heat
- YMR272W-B, uncharacterized protein: chromatin immunoprecipitation-chip, cellular response to heat
- BUL1 (YMR275C), ubiquitin-ubiquitin ligase BUL1: chromatin immunoprecipitation-chip, cellular response to heat
- YKU70 (YMR284W), ATP-dependent DNA helicase YKU70: chromatin immunoprecipitation-chip, cellular response to heat
- TDA1 (YMR291W), protein kinase TDA1: chromatin immunoprecipitation-chip, cellular response to heat
- GLC8 (YMR311C), PP1-complex regulatory subunit GLC8: chromatin immunoprecipitation-chip, cellular response to heat
- YMR317W, uncharacterized protein: chromatin immunoprecipitation-chip, cellular response to heat
- ADH6 (YMR318C), NADP-dependent alcohol dehydrogenase: chromatin immunoprecipitation-chip, cellular response to heat
- FET4 (YMR319C), Fet4p: microarray RNA expression level, cellular response to hydrogen peroxide
- NCE103 (YNL036W), carbonate dehydratase NCE103: microarray RNA expression level, cellular response to hydrogen peroxide
- SFB2 (YNL049C), COPII subunit SFB2: chromatin immunoprecipitation-chip, cellular response to heat
- MTQ1 (YNL063W), S-adenosylmethionine-dependent methyltransferase: chromatin immunoprecipitation-chip, cellular response to heat
- END3 (YNL084C), End3p: microarray RNA expression level, cellular response to hydrogen peroxide
- TCB2 (YNL087W), tricalbin: chromatin immunoprecipitation-chip
- YNL095C, uncharacterized protein: chromatin immunoprecipitation-chip, cellular response to heat
- RPS7B (YNL096C), 40S ribosomal protein eS7 RPS7B: microarray RNA expression level, cellular response to hydrogen peroxide
- MET4 (YNL103W), Met4p: chromatin immunoprecipitation-chip, cellular response to heat
- YAF9 (YNL107W), YEATS domain-containing protein YAF9: microarray RNA expression level, cellular response to hydrogen peroxide
- YNL108C, uncharacterized protein: chromatin immunoprecipitation-chip, cellular response to heat
- DBP2 (YNL112W), DEAD-box ATP-dependent RNA helicase DBP2: microarray RNA expression level, cellular response to hydrogen peroxide
- DGR1 (YNL130C-A), Dgr1p: chromatin immunoprecipitation-chip, cellular response to heat
- YNL134C, uncharacterized protein: chromatin immunoprecipitation-chip
- EAF7 (YNL136W), Eaf7p: chromatin immunoprecipitation-chip, cellular response to heat
- MPF1 (YNL144C), Mpf1p: chromatin immunoprecipitation-chip, cellular response to heat
- PGA2 (YNL149C), Pga2p: chromatin immunoprecipitation-chip, cellular response to heat
- CUZ1 (YNL155W), Cuz1p: microarray RNA expression level, cellular response to hydrogen peroxide
- SWT21 (YNL187W), Swt21p: chromatin immunoprecipitation-chip, cellular response to heat
- RTT106 (YNL206C), Rtt106p: chromatin immunoprecipitation-chip, cellular response to heat
- POP1 (YNL221C), ribonuclease P/MRP protein subunit POP1: chromatin immunoprecipitation-chip, cellular response to heat
- YTP1 (YNL237W), Ytp1p: microarray RNA expression level, cellular response to hydrogen peroxide
- IST1 (YNL265C), Ist1p: microarray RNA expression level, cellular response to hydrogen peroxide
- YNL277W-A, uncharacterized protein: chromatin immunoprecipitation-chip, cellular response to heat
- CLA4 (YNL298W), serine/threonine protein kinase CLA4: chromatin immunoprecipitation-chip, cellular response to heat
- DAL82 (YNL314W), Dal82p: chromatin immunoprecipitation-chip, cellular response to heat
- PHA2 (YNL316C), prephenate dehydratase PHA2: chromatin immunoprecipitation-chip, cellular response to heat
- EGT2 (YNL327W), Egt2p: chromatin immunoprecipitation-chip, cellular response to heat
- PEX6 (YNL329C), AAA family ATPase peroxin 6: chromatin immunoprecipitation-chip, cellular response to heat
- NRM1 (YNR009W), Nrm1p: microarray RNA expression level, cellular response to hydrogen peroxide
- YNR014W, uncharacterized protein: chromatin immunoprecipitation-chip, cellular response to heat
- HUB1 (YNR032C-A), ubiquitin-like protein HUB1: chromatin immunoprecipitation-chip, cellular response to heat
- SOL1 (YNR034W), Sol1p: microarray RNA expression level, cellular response to hydrogen peroxide
- COQ2 (YNR041C), 4-hydroxybenzoate octaprenyltransferase: chromatin immunoprecipitation-chip, cellular response to heat
- PUL3 (YNR062C), Pul3p: chromatin immunoprecipitation-chip, cellular response to heat
- SIN3 (YOL004W), transcriptional regulator SIN3: chromatin immunoprecipitation-chip, cellular response to heat
- RPB11 (YOL005C), DNA-directed RNA polymerase II core subunit RPB11: chromatin immunoprecipitation-chip, cellular response to heat
- LAG2 (YOL025W), Lag2p: chromatin immunoprecipitation-chip, cellular response to heat
- YOL029C, uncharacterized protein: chromatin immunoprecipitation-chip, cellular response to heat
- NGL1 (YOL042W), RNA exonuclease: chromatin immunoprecipitation-chip, cellular response to heat
- NTG2 (YOL043C), bifunctional N-glycosylase/AP lyase NTG2: chromatin immunoprecipitation-chip, cellular response to heat
- LDS2 (YOL047C), Lds2p: chromatin immunoprecipitation-chip, cellular response to heat
- ARG1 (YOL058W), argininosuccinate synthase: chromatin immunoprecipitation-chip, cellular response to heat
- IRA2 (YOL081W), Ras GTPase activating protein IRA2: chromatin immunoprecipitation-chip, cellular response to heat
- YOL097W-A, uncharacterized protein: chromatin immunoprecipitation-chip, cellular response to heat
- TPT1 (YOL102C), tRNA 2'-phosphotransferase: chromatin immunoprecipitation-chip, cellular response to heat
- ZEO1 (YOL109W), Zeo1p: chromatin immunoprecipitation-chip, cellular response to heat
- ARG8 (YOL140W), acetylornithine transaminase: chromatin immunoprecipitation-chip, cellular response to heat
- YOL150C: microarray RNA expression level
- GRE2 (YOL151W), methylglyoxal reductase (NADPH-dependent) GRE2: microarray RNA expression level
- YOL163W, uncharacterized protein: chromatin immunoprecipitation-chip, cellular response to heat
- YOL166W-A, uncharacterized protein: chromatin immunoprecipitation-chip, cellular response to heat
- SGT2 (YOR007C), Sgt2p: microarray RNA expression level, cellular response to hydrogen peroxide
- YOR062C, uncharacterized protein: chromatin immunoprecipitation-chip, cellular response to heat
- ALG8 (YOR067C), dolichyl-P-Glc:Glc1Man(9)GlcNAc(2)-PP-dolichol alpha-1,3-glucosyltransferase: microarray RNA expression level, cellular response to hydrogen peroxide
- RKI1 (YOR095C), ribose-5-phosphate isomerase RKI1: chromatin immunoprecipitation-chip, cellular response to heat
- RPS7A (YOR096W), 40S ribosomal protein eS7 RPS7A: chromatin immunoprecipitation-chip, cellular response to heat
- OST2 (YOR103C), dolichyl-diphosphooligosaccharide-protein glycotransferase: chromatin immunoprecipitation-chip, cellular response to heat
- LEU9 (YOR108W), 2-isopropylmalate synthase LEU9: microarray RNA expression level, cellular response to hydrogen peroxide
- TFC7 (YOR110W), transcription factor TFIIIC subunit TFC7: chromatin immunoprecipitation-chip, cellular response to heat
- TRS33 (YOR115C), Trs33p: chromatin immunoprecipitation-chip, cellular response to heat
- ORT1 (YOR130C), Ort1p: chromatin immunoprecipitation-chip, cellular response to heat
- RUP1 (YOR138C), Rup1p: chromatin immunoprecipitation-chip, cellular response to heat
- ARP8 (YOR141C), Arp8p: chromatin immunoprecipitation-chip, cellular response to heat
- PDR5 (YOR153W), ATP-binding cassette multidrug transporter PDR5: chromatin immunoprecipitation-chip, cellular response to heat
- NFI1 (YOR156C), SUMO ligase NFI1: chromatin immunoprecipitation-chip, cellular response to heat
- PET123 (YOR158W), mitochondrial 37S ribosomal protein mS26 PET123: chromatin immunoprecipitation-chip, cellular response to heat
- MED4 (YOR174W), Med4p: chromatin immunoprecipitation-chip, cellular response to heat
- HEM15 (YOR176W), ferrochelatase HEM15: microarray RNA expression level, cellular response to hydrogen peroxide
- RPS30B (YOR182C), 40S ribosomal protein eS30 RPS30B: chromatin immunoprecipitation-chip, cellular response to heat
- TOA1 (YOR194C), transcription initiation factor IIA large subunit: chromatin immunoprecipitation-chip, cellular response to heat
- MCA1 (YOR197W), Ca(2+)-dependent cysteine protease MCA1: chromatin immunoprecipitation-chip, cellular response to heat
- DSC3 (YOR223W), Dsc3p: chromatin immunoprecipitation-chip, cellular response to heat
- YOR225W: microarray RNA expression level
- YOR248W: microarray RNA expression level, cellular response to hydrogen peroxide
- YOR289W, uncharacterized protein: chromatin immunoprecipitation-chip, cellular response to heat
- RPS10A (YOR293W), 40S ribosomal protein eS10 RPS10A: chromatin immunoprecipitation-chip, cellular response to heat
- MBF1 (YOR298C-A), multiprotein-bridging factor 1: chromatin immunoprecipitation-chip, cellular response to heat
- MCH5 (YOR306C), riboflavin transporter: microarray RNA expression level, cellular response to hydrogen peroxide
- RPL20B (YOR312C), 60S ribosomal protein eL20 RPL20B: chromatin immunoprecipitation-chip, cellular response to heat
- MIP1 (YOR330C), DNA-directed DNA polymerase gamma MIP1: chromatin immunoprecipitation-chip, cellular response to heat
- MRS2 (YOR334W), Mrs2p: chromatin immunoprecipitation-chip, cellular response to heat
- PUT4 (YOR348C), proline permease PUT4: chromatin immunoprecipitation-chip, cellular response to heat
- CIN1 (YOR349W), Cin1p: chromatin immunoprecipitation-chip, cellular response to heat
- YOR385W, uncharacterized protein: microarray RNA expression level
- IRC15 (YPL017C), Irc15p: chromatin immunoprecipitation-chip, cellular response to heat
- SKS1 (YPL026C), putative serine/threonine protein kinase SKS1: chromatin immunoprecipitation-chip, cellular response to heat
- ERG10 (YPL028W), acetyl-CoA C-acetyltransferase: chromatin immunoprecipitation-chip, cellular response to heat
- YPL038W-A, uncharacterized protein: chromatin immunoprecipitation-chip, cellular response to heat
- ALD6 (YPL061W), aldehyde dehydrogenase (NADP(+)) ALD6: chromatin immunoprecipitation-chip, cellular response to heat; microarray RNA expression level, cellular response to hydrogen peroxide
- ATP4 (YPL078C), F1F0 ATP synthase subunit 4: chromatin immunoprecipitation-chip, cellular response to heat
- RPL21B (YPL079W), 60S ribosomal protein eL21 RPL21B: chromatin immunoprecipitation-chip, cellular response to heat
- SSU1 (YPL092W), Ssu1p: microarray RNA expression level, cellular response to hydrogen peroxide
- SEC62 (YPL094C), Sec63 complex subunit SEC62: chromatin immunoprecipitation-chip, cellular response to heat
- MSY1 (YPL097W), tyrosine--tRNA ligase MSY1: chromatin immunoprecipitation-chip, cellular response to heat
- CAR1 (YPL111W), arginase: chromatin immunoprecipitation-chip, cellular response to heat
- NAN1 (YPL126W), Nan1p: chromatin immunoprecipitation-chip, cellular response to heat
- COX11 (YPL132W), Cox11p: chromatin immunoprecipitation-chip, cellular response to heat
- ISU1 (YPL135W), iron-binding protein ISU1: chromatin immunoprecipitation-chip, cellular response to heat
- RPL33A (YPL143W), 60S ribosomal protein eL33 RPL33A: chromatin immunoprecipitation-chip, cellular response to heat
- SVS1 (YPL163C), Svs1p: microarray RNA expression level, cellular response to hydrogen peroxide
- UIP4 (YPL186C), Uip4p: chromatin immunoprecipitation-chip, cellular response to heat
- AFT2 (YPL202C), Aft2p: chromatin immunoprecipitation-chip
- CIN2 (YPL241C), GTPase-activating protein CIN2: chromatin immunoprecipitation-chip, cellular response to heat
- TIF6 (YPR016C), translation initiation factor 6: chromatin immunoprecipitation-chip, cellular response to heat
- SPO24 (YPR036W-A), Spo24p: chromatin immunoprecipitation-chip, cellular response to heat
- JID1 (YPR061C), Jid1p: microarray RNA expression level, cellular response to hydrogen peroxide
- DIB1 (YPR082C), U4/U6-U5 snRNP complex subunit DIB1: chromatin immunoprecipitation-chip, cellular response to heat
- DBF20 (YPR111W), serine/threonine-protein kinase DBF20: chromatin immunoprecipitation-chip, cellular response to heat
- CLB5 (YPR120C), B-type cyclin CLB5: chromatin immunoprecipitation-chip, cellular response to heat
- RPS23B (YPR132W), 40S ribosomal protein uS12 RPS23B: chromatin immunoprecipitation-chip, cellular response to heat
- KRE6 (YPR159W), beta-glucan synthesis-associated protein KRE6: chromatin immunoprecipitation-chip, cellular response to heat
- MMS1 (YPR164W), Mms1p: chromatin immunoprecipitation-chip, cellular response to heat
- MRP2 (YPR166C), mitochondrial 37S ribosomal protein uS14m MRP2: chromatin immunoprecipitation-chip, cellular response to heat
- BET2 (YPR176C), Rab geranylgeranyltransferase BET2: chromatin immunoprecipitation-chip, cellular response to heat
- PRP4 (YPR178W), U4/U6-U5 snRNP complex subunit PRP4: chromatin immunoprecipitation-chip, cellular response to heat
- GDB1 (YPR184W), bifunctional 4-alpha-glucanotransferase/amylo-alpha-1,6-glucosidase: chromatin immunoprecipitation-chip, cellular response to heat
- OPT2 (YPR194C), Opt2p: microarray RNA expression level, cellular response to hydrogen peroxide
- YPR202W, uncharacterized protein: chromatin immunoprecipitation-chip, cellular response to heat

Regulator: YAP1
Regulator gene: YML007W, DNA-binding transcription factor YAP1
